chkb, choline kinase beta (Danio rerio)

Lipid-related gene in the LIPID MAPS Proteome Database (LMP012102). Gene ID 563589. UniProt Q1LXT9.

Synonyms: fc21g05; wu:fc21g05; si:ch211-218c17.2
GO function: kinase activity (IEA)
Domains: Protein kinase-like domain